Mapk9: innate immunity interactions
Curated in InnateDB. Organism: Mus musculus.

- Mapk8ip3 physically interacts with Mapk9 (physical interaction). affinity chromatography technology, PMID 11024282
- Mapkbp1 interacts with Mapk9 (physical association). affinity chromatography technology, fibroblast, kidney cell line, PMID 10471813; unspecified method, PMID 10471813
- SPAG9 physically interacts with Mapk9 (physical interaction). anti tag coimmunoprecipitation, fibroblast, kidney, PMID 15693750